Organism: Homo sapiens
Source: DisGeNet, disease

Members (3):
F5, ITGA2, VEGFA

Category: Thrombosis of retinal vein